Text mining of the figure suggests these Homo sapiens genes: LBP, TLR2, CD14, TLR4, TIRAP, MYD88, TOLLIP, TRAF6, TAB2, TAB1, ELK1

Caption: Genes within the TLR signalling pathway showing differential expression are highlighted in colour. Colour intensity indicates the degree of upregulation (red) or downregulation relative to the control MDM. Grey shading indicates genes that were not differentially expressed; white shading represents genes in the pathway not represented on the microarray; mycobacterial PAMPs are shaded orange.
Paper: Global Gene Expression and Systems Biology Analysis of Bovine Monocyte-Derived Macrophages in Response to In Vitro Challenge with Mycobacterium bovis . David A. Magee, et al. PLoS One. 2012;7(2):e32034. PMC3284544, Figure 4
Pathway figure: Global Gene Expression and Systems Biology Analysis of Bovine Monocyte-Derived Macrophages in Response to In Vitro Challenge with Mycobacterium bovis
